UNC13B: pathway-derived functional interactions
Reactome functional interaction network. Organism: Homo sapiens.

- UNC13B acts on [activation, same complex, shared input] CPLX1, PPFIA1, PPFIA2, PPFIA3, PPFIA4, RIMS1, SNAP25, TSPOAP1.
- UNC13B acts on and is acted on by [activation, catalysis, same complex, shared input] RAB3A, SLC17A7, SYT1, VAMP2.
- UNC13B acts on and is inhibited (-) by [activation, inhibition, same complex, shared input] STX1A, STXBP1.
- UNC13B is acted on by [activation] APBA1, CASK, LIN7A, LIN7B, LIN7C.
- UNC13B is acted on by [catalysis, same complex, shared input] SLC18A2, SLC18A3.
- UNC13B is functionally linked, without direction, to [same complex, shared input] RAB3GAP2, SYT2, VAMP1.